MNXR118068: chlorophyllide a oxygenase

Reaction: 2 H(+) (MNXM1) + chlorophyllide a (MNXM735407) + 2 O2 (MNXM735438) + 2 NADPH (MNXM738702) = 2 NADP(+) (MNXM5) + chlorophyllide b (MNXM741349) + 3 H2O (WATER)
Mass and charge balanced.
EC numbers: 1.14.13.122 (chlorophyllide a oxygenase)

The same reaction in each source database:
- MetaCyc RXN-13398: chlorophyllide a + 2 dioxygen + 2 NADPH + 2 H+ => chlorophyllide b + 3 H2O + 2 NADP+
